MNXR117733: (2E)-3-[(3aS,4S,5R,7aS)-5-hydroxy-7a-methyl-1-oxo-octahydro-1H-inden-4-yl]prop-2-enoate hydratase

Reaction: (2E)-3-[(3aS,4S,5R,7aS)-5-hydroxy-7a-methyl-1-oxo-octahydro-1H-inden-4-yl]prop-2-enoyl-CoA (MNXM9404) + H2O (WATER) = 3-[(3aS,4S,5R,7aS)-5-hydroxy-7a-methyl-1-oxo-octahydro-1H-inden-4-yl]-3-hydroxypropanoyl-CoA (MNXM9981)
Mass and charge balanced.
EC numbers: 4.2.1; 4.2.1.-

The same reaction in each source database:
- MetaCyc RXN-12749 ((2E)-3-[(3aS,4S,5R,7aS)-5-hydroxy-7a-methyl-1-oxo-octahydro-1H-inden-4-yl]prop-2-enoate hydratase): 3-[(3aS,4S,5R,7aS)-5-hydroxy-7a-methyl-1-oxo-octahydro-1H-inden-4-yl]-3-hydroxypropanoyl-CoA <= (2E)-3-[(3aS,4S,5R,7aS)-5-hydroxy-7a-methyl-1-oxo-octahydro-1H-inden-4-yl]prop-2-enoyl-CoA + H2O
- ModelSEED rxn23152 ((2E)-3-[(3aS,4S,5R,7aS)-5-hydroxy-7a-methyl-1-oxo-octahydro-1H-inden-4-yl]prop-2-enoate hydratase; RXN-12749.c): 3-[(3aS,4S,5R,7aS)-5-hydroxy-7a-methyl-1-oxo-octahydro-1H-inden-4-yl]-3-hydroxypropanoyl-CoA = H2O + (2E)-3-[(3aS,4S,5R,7aS)-5-hydroxy-7a-methyl-1-oxo-octahydro-1H-inden-4-yl]prop-2-enoyl-CoA
